Drug: Tomelukast (USAN/INN)
KEGG drug D02851

Properties
- Formula: C16H22N4O3
- Exact mass: 318.1692
- Mol weight: 318.37

Efficacy
- Antiasthmatic, Leukotriene receptor antagonist

Targets
- CYSLTR1

Pathways of the targets
- Neuroactive ligand-receptor interaction (hsa04080)

Class
- Anti-allergic agent
- DG01541  Cysteinyl leukotriene receptor antagonist

Classification
- Drug groups > Anti-allergic agent > DG01541  Cysteinyl leukotriene receptor antagonist
- Target-based classification of drugs > G Protein-coupled receptors > Rhodopsin family > Cysteinyl leukotriene > CYSLTR1

Cross-references
- CAS: 88107-10-2
- PubChem: 17397008
- ChEBI: 75310
- LigandBox: D02851
- NIKKAJI: J22.986E
